# 2-amino-4,5-dihydroxy-6-oxo-7-(phosphooxy)heptanoate hydro-lyase (cyclizing, 3-amino-4-hydroxybenzoate-forming)
KEGG reaction R10469

Equation:
2-Amino-4,5-dihydroxy-6-oxo-7-(phosphooxy)heptanoate <=> 3-Amino-4-hydroxybenzoate + Orthophosphate + 2 H2O

Compounds:
- H2O (C00001, H2O)
- Orthophosphate (C00009, H3PO4)
- 3-Amino-4-hydroxybenzoate (C12115, C7H7NO3)
- 2-Amino-4,5-dihydroxy-6-oxo-7-(phosphooxy)heptanoate (C20644, C7H14NO9P)

Substrate-product pairs:
- 3-Amino-4-hydroxybenzoate / 2-Amino-4,5-dihydroxy-6-oxo-7-(phosphooxy)heptanoate (RC03177)

Pathways:
- Biosynthesis of various other secondary metabolites (map00997)
- Metabolic pathways (map01100)
- Biosynthesis of secondary metabolites (map01110)

Modules:
- Grixazone biosynthesis, aspartate 4-semialdehyde => grixazone B (M00905)

Enzymes:
- 3-amino-4-hydroxybenzoate synthase (EC 4.1.99.20)

Orthologs:
- 3-amino-4-hydroxybenzoic acid synthase (griH, K17835)

Cross-references:
- RHEA: 26320
